Left side:
- 2-(phosphinatomethylidene)butanedioate [2-(phosphinatomethylidene)succinate(3−)]: CHEBI:131651; formula C5H4O6P, charge -3; SMILES O=C([O-])C/C(=C/[PH](=O)[O-])C(=O)[O-]
- H2O [water]: CHEBI:15377; formula H2O, charge 0; SMILES O
Right side:
- phosphinomethylisomalate [phosphinomethylisomalate(3−)]: CHEBI:131650; formula C5H6O7P, charge -3; SMILES O=C([O-])C(O)C(C[PH](=O)[O-])C(=O)[O-]
Reaction SMILES (left to right): O=C([O-])C/C(=C/[PH](=O)[O-])C(=O)[O-].[H]O[H]>>O=C([O-])C(O)C(C[PH](=O)[O-])C(=O)[O-]
Status: approved, chemically balanced.

Enzymes curated in Swiss-Prot (1 proteins, 1 organisms):
- Streptomyces viridochromogenes (strain DSM 40736 / JCM 4977 / BCRC 1201 / Tue 494): pmi, Phosphinomethylmalate isomerase (D9XF46; physiological direction left-to-right; curator inference; PMID:11472937)

Literature: PMID:11472937

These participants make up RHEA:49512: 2-(phosphinatomethylidene)butanedioate + H2O = phosphinomethylisomalate
Cross-references: MetaCyc RXN-17528
Comment: RHEA:49512 part of RHEA:49504
